MNXR194936: reaction in the MetaNetX namespace

Reaction: Spike glycoprotein RBD (MNXM1137288) + bACE2 (MNXM1137292) = Spike glycoprotein RBD-bACE2 complex (MNXM1137291)
Not balanced or not checked.
Compounds:
- Spike glycoprotein RBD (MNXM1137288; sabiorkM:31618)
- bACE2 (MNXM1137292; sabiorkM:31622)
- Spike glycoprotein RBD-bACE2 complex (MNXM1137291; sabiorkM:31621)

The same reaction in each source database:
- SABIO-RK 15502: Spike glycoprotein RBD + bACE2 = Spike glycoprotein RBD-bACE2 complex
